Depurinated DNA (cpd12058) in ModelSEED biochemistry

formula C15H23O17P3R2, charge -4, mass 571.0

Synonyms: Apurinic site in DNA

KEGG C02270

Consumed in:
- dATP + Depurinated DNA <=> Deoxyribose triphosphate + DNA (rxn06519, EC 2.6.99.1)
- dGTP + Depurinated DNA <=> Deoxyribose triphosphate + DNA (rxn07226, EC 2.6.99.1)
- dATP + Depurinated DNA <=> Deoxyribose triphosphate + DNA adenine (rxn11580, EC 2.6.99.1)
- dGTP + Depurinated DNA <=> Deoxyribose triphosphate + DNA containing guanine (rxn11679, EC 2.6.99.1)